Relations of Homo sapiens LRIG2-DT in Comparative Toxicogenomics Database, through Pathway Commons

LRIG2-DT is affected by aflatoxin B1 [PMID 32234424]; benzo[a]pyrene [PMID 32234424].